Leukotriene B4
Oryctolagus cuniculus, Comparative Toxicogenomics Database, MeSH D007975

Interactions in context:
- FPR1 protein results in increased abundance of Leukotriene B4 (PMID 10477617)
- MK 0591 inhibits the reaction [FPR1 protein results in increased abundance of Leukotriene B4] (PMID 10477617)
